Schematic diagram showing the role of NDRG1 in inhibiting the EMT via regulation of the TGFB/SMAD and Wnt pathways
The Iron Chelators Dp44mT and DFO Inhibit TGF-β-induced Epithelial-Mesenchymal Transition via Up-Regulation of N-Myc Downstream-regulated Gene 1 (NDRG1). Zhiqiang Chen, et al. J Biol Chem. 2012 May 18;287(21):17016-17028. PMC3366822, F7

Schematic diagram showing the role of NDRG1 in inhibiting the EMT via regulation of the TGF-β/SMAD and Wnt pathways. Iron chelators up-regulate NDRG1 expression and increased NDRG1 inhibits the canonical TGF-β/SMAD pathway through decreasing expression of SMAD2 and pSMAD3. This decreases TGF-β-induced Slug expression which is responsible for E-cadherin repression. Notably, NDRG1 knock-down results in loss of membrane E-cadherin and β-catenin and their translocation into nuclei, thus activating the Wnt pathway and the transcription of cyclin D1 that plays an important role in cell cycle progression and proliferation. Taken together, NDRG1 plays a novel role in regulating the EMT through regulation of the TGF-β and Wnt/β-catenin signaling pathways.

Automatic matches of the figure's words to Homo sapiens gene names (unchecked): CDH1, CTNNB1, SMAD2, SMAD3, SMAD4, CCND1
